Genes involved in Parkinson disease and in the autophagy-lysosome pathway
Genetic perspective on the role of the autophagy-lysosome pathway in Parkinson disease. Ziv Gan-Or, et al. Autophagy. 2015 Sep;11(9):1443-1457. PMC4590678, Figure 1

Genes involved in Parkinson disease and in the autophagy-lysosome pathway. Figure 1 depicts genes that are associated with Parkinson disease and their area of effect in the autophagy lysosome pathway. Genes that are also involved in any lysosomal function that is not one of the forms of autophagy are depicted above the lysosome.

Automatic matches of the figure's words to Homo sapiens gene names (unchecked): LRRK2, SNCA, SMPD1, ATP13A2, VPS35, RAB29, SCARB2, LAMP3, SREBF1, PARK7, UCHL1, GAK, MAPT, GPNMB, MEF2D, TMEM175, CTSD, TFEB, ATP6AP2, PINK1, FBXO7, DNAJC13, VCP, SYNJ1
